Diketopiperazines
Homo sapiens, Comparative Toxicogenomics Database, MeSH D054659

Interactions in context:
- Diketopiperazines inhibits the reaction [Polyphosphates results in increased expression of ICAM1 mRNA] (PMID 27481191)
- Diketopiperazines inhibits the reaction [Polyphosphates results in increased expression of ICAM1 protein] (PMID 27481191)
- Diketopiperazines inhibits the reaction [Polyphosphates results in increased secretion of IL6 protein] (PMID 27481191)
- Diketopiperazines inhibits the reaction [Polyphosphates results in increased activity of MAPK1 protein] (PMID 27481191)
- Diketopiperazines inhibits the reaction [Polyphosphates results in increased activity of MAPK3 protein] (PMID 27481191)
- Diketopiperazines inhibits the reaction [Polyphosphates results in increased activity of RELA protein] (PMID 27481191)
- Diketopiperazines inhibits the reaction [Polyphosphates results in increased expression of SELE mRNA] (PMID 27481191)
- Diketopiperazines inhibits the reaction [Polyphosphates results in increased expression of SELE protein] (PMID 27481191)
- Diketopiperazines inhibits the reaction [Polyphosphates results in increased expression of TNF protein] (PMID 27481191)
- Diketopiperazines inhibits the reaction [Polyphosphates results in increased expression of VCAM1 mRNA] (PMID 27481191)
- Diketopiperazines inhibits the reaction [Polyphosphates results in increased expression of VCAM1 protein] (PMID 27481191)

Effects on cell and tissue processes:
- Diketopiperazines inhibits the reaction [Polyphosphates affects actin cytoskeleton organization], in Human Umbilical Vein Endothelial Cells (PMID 27481191)
- Diketopiperazines inhibits the reaction [Polyphosphates results in increased cell-cell adhesion], in Human Umbilical Vein Endothelial Cells (PMID 27481191)
- Diketopiperazines inhibits the reaction [Polyphosphates results in increased leukocyte chemotaxis], in Human Umbilical Vein Endothelial Cells (PMID 27481191)
- Diketopiperazines inhibits the reaction [Polyphosphates affects regulation of membrane permeability], in Human Umbilical Vein Endothelial Cells (PMID 27481191)
